D-glycero-D-manno-heptose 7-phosphate biosynthesis in Salmonella schwarzengrund (strain CVM19633)

Class: Carbohydrate biosynthesis

Sub-pathway: D-glycero-alpha-D-manno-heptose 7-phosphate and D-glycero-beta-D-manno-heptose 7-phosphate from sedoheptulose 7-phosphate
Step 1 of 1: Phosphoheptose isomerase, gene gmhA (SeSA_A0359), UniProt B4TYM6, EC 5.3.1.28
  2 D-sedoheptulose 7-phosphate = D-glycero-alpha-D-manno-heptose 7-phosphate + D-glycero-beta-D-manno-heptose 7-phosphate [RHEA:27489]
  Cofactors: Zn(2+)
  Location: Cytoplasm
  Function: Catalyzes the isomerization of sedoheptulose 7-phosphate in D-glycero-D-manno-heptose 7-phosphate.
  Evidence for the pathway: by sequence model
